Pathway figure: The addition of Tyr and AdoMet to hepatocellular carcinoma cells after acute ethanol treatment increases pERK expression that, in turn, determines increased cell proliferation
Paper: Protective Effect of Tyrosol and S-Adenosylmethionine against Ethanol-Induced Oxidative Stress of Hepg2 Cells Involves Sirtuin 1, P53 and Erk1/2 Signaling. Paola Stiuso, et al. Int J Mol Sci. 2016 May;17(5):622. PMC4881448, Figure 4
Possible Homo sapiens genes, matched automatically to the figure's text: MAPK1, MAPK3, TP53, ADH4, EIF2AK3, TYR

Caption: The addition of Tyr and AdoMet to hepatocellular carcinoma cells after acute ethanol treatment increases pERK expression that, in turn, determines increased cell proliferation. The treatment also induces an increase of nuclear Sirt1 expression that both promotes cell proliferation itself and blocks the p53/p21 pathway with consequent apoptosis inhibition.
